Aminosugars metabolism

Organism: Neospora caninum Liverpool
Source: Library of Apicomplexan Metabolic Pathways (LAMP)

The metabolic pathway of aminosugars metabolism in Neospora caninum and Toxoplasma gondii is same as the pathway in MPMP (http://sites.huji.ac.il/malaria/maps/aminosugmetpath.html) as T. gondii and N. caninum possess gene orthologs for all the enzymes present in Plasmodium falciparum. The enzyme 2.3.1.4 missing in P. falciparum is also missing in Coccidians, T. gondii and N. caninum. This pathway is important for the post-translational modification, N-linked glycosylation of proteins. N-linked glycosylation is the attachment of oligosaccharide chains to Asn in the tripeptide sequence Asn-X-Ser/Thr (X - any amino acid except Pro) of proteins and this facilitates the correct folding of some proteins.

Sources and fates of metabolites:
- substrate D-Fructose-6P, from Glycolysis
- substrate L-glutamine, from Glutamate metabolism
- product L-glutamate, used in Glutamate metabolism
- substrate UTP, from Pyrimidine metabolism
- substrate Dolichyl phosphate, from N-glycan biosynthesis
- product Dolichyl pyrophosphate, used in N-glycan biosynthesis

Enzymes:
- Glucosamine-phosphate N-acetyltransferase; EC Number: 2.3.1.4; Gene id: Missing in annotation
- Dolichyl-diphosphooligosaccharide-protein glycotransferase; EC Number: 2.4.1.119; Gene id: NCLIV_021120
- Dolichyl-diphosphooligosaccharide-protein glycotransferase; EC Number: 2.4.1.119; Gene id: NCLIV_031690
- UDP-GlcNAc:dolichyl-pyrophosphoryl-GlcNAc GlcNAc transferase; EC Number: 2.4.1.141; Gene id: NCLIV_037860
- Glutamine-fructose-6-phosphate transaminase; EC Number: 2.6.1.16; Gene id: NCLIV_031610
- UDP-N-acetylglucosamine diphosphorylase; EC Number: 2.7.7.23; Gene id: NCLIV_040400
- UDP-N-acetylglucosamine-dolichyl-phosphate N-acetylglucosaminephosphotransferase; EC Number: 2.7.8.15; Gene id: NCLIV_019070
- Phosphoacetylglucosamine mutase; EC Number: 5.4.2.3; Gene id: NCLIV_040500
